MNXR188968: UDP-glucuronosyltransferase 1-10 precursor, microsomal

Reaction: UDP + androsterone 3-glucosiduronic acid = UDP-alpha-D-glucuronate + androsterone
Mass and charge balanced.
Compounds:
- UDP (MNXM1102128; chebi:58223), C9H11N2O12P2, charge -3, SMILES O=C1C=CN([C@@H]2O[C@H](COP(=O)([O-])OP(=O)([O-])[O-])[C@@H](O)[C@H]2O)C(=O)N1
- androsterone 3-glucosiduronic acid (MNXM1103774; chebi:28832), C25H38O8, charge 0, SMILES C[C@]12CC[C@@H](O[C@@H]3O[C@H](C(=O)O)[C@@H](O)[C@H](O)[C@H]3O)C[C@@H]1CC[C@@H]1[C@@H]2CC[C@]2(C)C(=O)CC[C@@H]12
- UDP-alpha-D-glucuronate (MNXM1104890; chebi:58052), C15H19N2O18P2, charge -3, SMILES O=C1C=CN([C@@H]2O[C@H](COP(=O)([O-])OP(=O)([O-])O[C@H]3O[C@H](C(=O)[O-])[C@@H](O)[C@H](O)[C@H]3O)[C@@H](O)[C@H]2O)C(=O)N1
- androsterone (MNXM730462; chebi:16032), C19H30O2, charge 0, SMILES C[C@]12CC[C@@H](O)C[C@@H]1CC[C@@H]1[C@@H]2CC[C@]2(C)C(=O)CC[C@@H]12
EC numbers: 2.4.1.17 (glucuronosyltransferase)

The same reaction in each source database:
- BiGG UGT1A3r (UDP-glucuronosyltransferase 1-10 precursor, microsomal): Androsterone glucuronide + UDP C9H11N2O12P2 = Andrstrn c + UDP-D-glucuronate
- KEGG R02478 (UDPglucuronate beta-D-glucuronosyltransferase(acceptor-unspecific)): Androsterone + UDP-glucuronate <=> Androsterone glucuronide + UDP
- ModelSEED rxn01795 (UDPglucuronate beta-D-glucuronosyltransferase(acceptor-unspecific); R02478): UDPglucuronate + Androsterone = UDP + Androsterone glucuronide
- VMH UGT1A3r: androsterone + UDP-D-glucuronate => androsterone 3-glucosiduronic acid + UDP
